Organism: Bordetella pertussis CS
Source: CollecTF

Activated targets (1):
- BPTD_0190: site GGAAATGACTATCATTTG at NC_017223.1:195392-195409, Ad-hoc qualitative phenotype observation, Beta-gal reporter assay, FURTA, Primer Extension assay, PMID 9079904

Regulon: Fur regulon
Regulator gene: P0A3E5
